Pentose phosphate pathway in Janthinobacterium sp. (strain Marseille) (Minibacterium massiliensis)

Class: Carbohydrate degradation

Sub-pathway: D-ribose 5-phosphate from D-ribulose 5-phosphate (non-oxidative stage)
Step 1 of 1: Ribose-5-phosphate isomerase A, gene rpiA (mma_2308), UniProt A6T0F1, EC 5.3.1.6
  aldehydo-D-ribose 5-phosphate = D-ribulose 5-phosphate [RHEA:14657]
  Evidence for the pathway: by sequence model
